Organism: Pseudomonas aeruginosa PAO1
Location: Cytoplasmic
Specific function: formate dehydrogenase (NAD+) activity, catalytic activity

Gene Ontology:
Component: formate dehydrogenase complex
Function: formate dehydrogenase (NAD+) activity; catalytic activity

Protein: conserved hypothetical protein (PA5180); also called fdhD